A compound

## Properties
Formula: C17H19NO3
Exact mass: 285.1365
Mol weight: 285.34

## Reactions
S-Adenosyl-L-methionine + (R,S)-Norcoclaurine <=> S-Adenosyl-L-homocysteine + this compound (R05162, EC 2.1.1.128)

The compound described above: (R,S)-Coclaurine
KEGG compound C06348
Also called: dl-Coclaurine; 6-Methoxy-7-hydroxy-1-[(4-hydroxyphenyl)methyl]-1,2,3,4-tetrahydroisoquinoline; Machiline

## Cross-references
PubChem: 8584
ChEBI: 18417
KNApSAcK: C00047850
J-GLOBAL: J6.009G
